Type: complex
Organism: Homo sapiens

Curated causal relations that act on it:
BMPR1A (Bone morphogenetic protein receptor type-1A) up-regulates the activity of [this complex] by phosphorylation.
  Evidence (PMID 19620713; Mus musculus): The expression of CA-BMPr1A and CA-BMPr1B mRNA was confirmed by RT-PCR using appropriate primers to distinguish expression of the constitutively active receptors from endogenous BMP receptors; specific antibodies for these receptors were not available. However, the functional effects of their expression, i.e., phosphorylation of Smad1/5/8 and p38 MAPK, verify overexpression of the constitutively active receptors (Fig. 3B). Thus, their overexpression provoked a substantial rise in the phosphorylation of Smad1/5/8 and p38 MAPK, known downstream phosphorylated intermediates in the BMP signaling pathway (Fig. 3B) (16, 17).

SMAD4 (SMAD family member 4) is a component of [this complex].
  Evidence (PMID 20957627; Homo sapiens): Whereas alk5 signalling is mediated by phosphorylation of smad2 and smad3 proteins, alk1 signalling is mediated by smad1, smad5, and smad8. Activated smads form a complex with the common smad (co-smad; smad4 in mammals) and shuttle into the nucleus.

SMAD9 (SMAD family member 9) is a component of [this complex].
  Evidence (PMID 20957627; Homo sapiens): Whereas alk5 signalling is mediated by phosphorylation of smad2 and smad3 proteins, alk1 signalling is mediated by smad1, smad5, and smad8. Activated smads form a complex with the common smad (co-smad; smad4 in mammals) and shuttle into the nucleus.
  Evidence (PMID 9371779; Rattus norvegicus): As shown in Fig. 2, immunoprecipitation of Smad8 with an anti-myc antibody could bring down the Flag-tagged Smad4 only in the presence of CA-ALK-2, indicating that only activation of ALK-2 but not ALK-4 could induce the heteromerization of Smad8 with Smad4.

Regulated entity: SMAD8/SMAD4
Identifier: SIGNOR-C206
Members: SMAD9, SMAD4